Tissue-specific Insulin Signaling in the Regulation of Metabolism and Aging
Tissue-specific Insulin Signaling in the Regulation of Metabolism and Aging. Jingjing Zhang, et al. IUBMB Life. ;66(7):485-495. PMC4140976, F2

The insulin/IGF-1-like pathway is conserved among various species and suppressing this pathway extends lifespan in species such as worm, fly, and mouse.

Candidate Caenorhabditis elegans genes, from OCR of the figure and alias matching: daf-2, age-1, daf-16
Candidate Homo sapiens genes, from OCR of the figure and alias matching: IGF1, IGF1R, IRS1, IRS2
Candidate Mus musculus genes, from OCR of the figure and alias matching: Igf1r, Irs1, Irs2
